L-lysine biosynthesis via DAP pathway in Paraburkholderia xenovorans (strain LB400)

Class: Amino-acid biosynthesis

Sub-pathway: LL-2,6-diaminopimelate from (S)-tetrahydrodipicolinate (succinylase route)
Step 1 of 3: 2,3,4,5-tetrahydropyridine-2,6-dicarboxylate N-succinyltransferase, gene dapD (Bxeno_A2747), UniProt Q13XA4, EC 2.3.1.117
  (S)-2,3,4,5-tetrahydrodipicolinate + succinyl-CoA + H2O = (S)-2-succinylamino-6-oxoheptanedioate + CoA [RHEA:17325]
  Location: Cytoplasm
  Evidence for the pathway: by sequence model
Step 3 of 3: Succinyl-diaminopimelate desuccinylase, gene dapE (Bxeno_A2749), UniProt Q13XA2, EC 3.5.1.18
  N-succinyl-(2S,6S)-2,6-diaminopimelate + H2O = (2S,6S)-2,6-diaminopimelate + succinate [RHEA:22608]
  Cofactors: Zn(2+), Co(2+)
  Evidence for the pathway: by sequence model

Sub-pathway: DL-2,6-diaminopimelate from LL-2,6-diaminopimelate
Step 1 of 1: Diaminopimelate epimerase, gene dapF (Bxeno_A0089), UniProt Q146W2, EC 5.1.1.7
  (2S,6S)-2,6-diaminopimelate = meso-2,6-diaminopimelate [RHEA:15393]
  Location: Cytoplasm
  Evidence for the pathway: by sequence model
